Curated chemical-gene interactions, Comparative Toxicogenomics Database
Organism: organism not stated

Interactions in context:
- [CP protein co-treated with the compound] results in decreased activity of MIF protein (PMID 26091949)

Compound: 4-hydroxyphenylpyruvic acid (MeSH C010590)
